MNXR152179: Undecaprenyl-diphospho-N-acetylmuramoyl-(N-acetylglucosamine)-

Reaction: di-trans,octa-cis-undecaprenyl diphospho-[N-acetyl-alpha-D-glucosaminyl-(1->4)]-N-acetyl-alpha-D-muramoyl-L-alanyl-D-glutamyl-meso-2,6-diaminopimeloyl-D-alanyl-D-alanine (MNXM1370101) + ATP (MNXM3) + NH4(+) (MNXM729302) = ADP (MNXM40333) + undecaprenyldiphospho-N-acetyl-(N-acetyl-D-glucosaminyl)muramoyl-L-alanyl-D-glutaminyl-meso-2,6-diaminopimeloyl-D-alanyl-D-alanine (MNXM88508) + phosphate (MNXM9)
Not balanced or not checked.
Compounds:
- di-trans,octa-cis-undecaprenyl diphospho-[N-acetyl-alpha-D-glucosaminyl-(1->4)]-N-acetyl-alpha-D-muramoyl-L-alanyl-D-glutamyl-meso-2,6-diaminopimeloyl-D-alanyl-D-alanine (MNXM1370101; chebi:61388), C95H152N8O28P2, charge -4, SMILES CC(=O)N[C@H]1[C@H](O[C@H]2[C@H](O[C@H](C)C(=O)N[C@@H](C)C(=O)N[C@H](CCC(=O)N[C@@H](CCC[C@@H]([NH3+])C(=O)[O-])C(=O)N[C@H](C)C(=O)N[C@H](C)C(=O)[O-])C(=O)[O-])[C@@H](NC(C)=O)[C@@H](OP(=O)([O-])OP(=O)([O-])OC/C=C(/C)CC/C=C(/C)CC/C=C(/C)CC/C=C(/C)CC/C=C(/C)CC/C=C(/C)CC/C=C(/C)CC/C=C(/C)CC/C=C(\C)CC/C=C(\C)CCC=C(C)C)O[C@@H]2CO)O[C@H](CO)[C@@H](O)[C@@H]1O
- ATP (MNXM3; chebi:30616), C10H12N5O13P3, charge -4, SMILES NC1=NC=NC2=C1N=CN2[C@@H]1O[C@H](COP(=O)([O-])OP(=O)([O-])OP(=O)([O-])[O-])[C@@H](O)[C@H]1O
- NH4(+) (MNXM729302; chebi:28938), H4N, charge 1, SMILES [H][N+]([H])([H])[H]
- ADP (MNXM40333; chebi:456216), C10H12N5O10P2, charge -3, SMILES NC1=NC=NC2=C1N=CN2[C@@H]1O[C@H](COP(=O)([O-])OP(=O)([O-])[O-])[C@@H](O)[C@H]1O
- undecaprenyldiphospho-N-acetyl-(N-acetyl-D-glucosaminyl)muramoyl-L-alanyl-D-glutaminyl-meso-2,6-diaminopimeloyl-D-alanyl-D-alanine (MNXM88508; chebi:27536)
- phosphate (MNXM9; chebi:43474), HO4P, charge -2, SMILES [H]OP(=O)([O-])[O-]
EC numbers: 6.3.1.2 (glutamine synthetase)

The same reaction in each source database:
- ModelSEED rxn03409 (Undecaprenyl-diphospho-N-acetylmuramoyl-(N-acetylglucosamine)-; GLNSP3; L-alanyl-D-glutamyl-meso-2,6-diaminopimeloyl-D-alanyl-D-; alanine:ammonia ligase (ADP-forming); glutamine synthetase (uaagmda); glutamine synthetase, putative): ATP + NH3 + Undecaprenyl-diphospho-N-acetylmuramoyl--N-acetylglucosamine-L-ala-D-glu-meso-2-6-diaminopimeloyl-D-ala-D-ala = ADP + Phosphate + H+ + Undecaprenyl-diphospho-N-acetylmuramoyl-(N-acetylglucosamine)-L-alanyl-D-glutaminyl-meso-2,6-diaminopimeloyl-D-alanyl-D-alanine
- ModelSEED rxn31279 (glutamine synthetase, putative; L-alanyl-D-glutamyl-meso-2,6-diaminopimeloyl-D-alanyl-D-; R_R05033_c; Undecaprenyl-diphospho-N-acetylmuramoyl-(N-acetylglucosamine)-; alanine:ammonia ligase (ADP-forming); glutamine synthetase (uaagmda)): ATP + NH3 + Undecaprenyl-diphospho-N-acetylmuramoyl--N-acetylglucosamine-L-ala-D-glu-meso-2-6-diaminopimeloyl-D-ala-D-ala = ADP + Phosphate + H+ + Undecaprenyl-diphospho-N-acetylmuramoyl-(N-acetylglucosamine)-L-alanyl-D-glutaminyl-meso-2,6-diaminopimeloyl-D-alanyl-D-alanine
